Pathway figure: Model for transcriptional–3′-end processing alternatives during the DNA damage response (DDR)
Paper: Connections between 3′-end processing and DNA damage response. Murat A. Cevher, et al. Wiley Interdiscip Rev RNA. ;1(1):193-199. PMC3229193, F2

Caption: Model for transcriptional–3′-end processing alternatives during the DNA damage response (DDR). The DNA damage-induced lesions may affect the elongating RNA polymerase II–cleavage stimulation factor (RNAP II–CstF) holoenzyme in different ways. The lesion is bypassed, generating a mutant transcript. Alternatively, RNAP II stalled at sites of DNA damage can reengage in a transcriptional process. In that scenario, the BRCA1–BARD1–CstF complex reassures the correct 3′-end processing of the nascent RNA. For some other lesions, RNAP II–CstF holoenzyme is stalled, causing premature termination or transient arrest of elongation process. BRCA1–BARD1-containing complexes are recruited to sites of DNA repair, resulting in RNAP II ubiquitination and inhibition of transcription by degradation of RNAP II. The nascent RNA product is released and its 3′-end processing is inhibited by both the CstF–BARD1 interaction and RNAP II degradation. This process facilitates repair by allowing access of the repair machinery to the DNA damage site, and at the same time prevents the formation of aberrantly processed mRNAs, which are eliminated by exosome-mediated degradation in a nuclear surveillance pathway.
